Organism: Mus musculus
Source: PhosphoSitePlus regulatory sites

Modified sites with a known effect (1):
- S957 phosphorylation: ISQEEGSsQGEESVS | domain SMC_N | process: DNA repair, induced; cell growth, induced; apoptosis, inhibited; transcription, inhibited | PMID 33524014

Protein: Smc1a (structural maintenance of chromosomes 1A)
Protein type: DNA replication; RNA splicing
UniProt: Q9CU62
